ChtnH, Pyruvyl transferase (MITE MITE0000217; uniprot UPI000414702F, genpept XOT41316.1)

Reaction 1: other. Pyruvylation of a PUFA synthase-derived alkyl chain via reaction with a diol resulting in a cyclic acetal formation
  C[C@@H](O)C[C@H](O)C/C=C/CC/C=C/CC/C=C/CC/C=C/CCC(=O)O => C[C@@H]1C[C@@H](CC=CCCC=CCCC=CCCC=CCCC(=O)O)OC(C)(C(=O)O)O1 (Pyruvylation of a PUFA synthase-derived alkyl chain via reaction with a diol resulting in a cyclic acetal formation) [intermediate]
  reaction SMARTS: [#8:1]/[#6@:2](-[#6:26])-[#6:3]-[#6@:4](\[#8:25])-[#6:5]-[#6:6]=[#6:7]-[#6:8]-[#6:9]-[#6:10]=[#6:11]-[#6:12]-[#6:13]-[#6:14]=[#6:15]-[#6:16]-[#6:17]-[#6:18]=[#6:19]-[#6:20]-[#6:21]-[#6:22](=[#8:24])-[#8:23]>>[#8:1]1-[#6](-[#6](-[#8])=[#8])(-[#6])-[#8:25]\[#6@:4](-[#6:5]-[#6:6]=[#6:7]-[#6:8]-[#6:9]-[#6:10]=[#6:11]-[#6:12]-[#6:13]-[#6:14]=[#6:15]-[#6:16]-[#6:17]-[#6:18]=[#6:19]-[#6:20]-[#6:21]-[#6:22](=[#8:24])-[#8:23])-[#6:3]-[#6@:2]/1-[#6:26]
  evidence: Inference from genomic data and chemical structure; doi:10.1101/2025.10.24.682833

References: doi:10.1101/2025.10.24.682833